structure-specific endonuclease subunit SLX4 (BTB/POZ domain-containing protein 12)
KEGG ortholog K10484
Symbol: BTBD12, SLX4

[Pathways]
- Homologous recombination (map03440)
- Fanconi anemia pathway (map03460)

[Diseases]
- Fanconi anemia (H00238)

[Functional classification]
- KEGG Orthology (KO) > Brite Hierarchies > Protein families: genetic information processing > Ubiquitin system
- KEGG Orthology (KO) > Brite Hierarchies > Protein families: genetic information processing > DNA repair and recombination proteins
- Ubiquitin system > Ubiquitin ligases (E3) > Multi subunit type E3 > Cul3 complex > Adoptor and target recognizing subunit (BTB)
- DNA repair and recombination proteins > Eukaryotic type > DSBR (double strand breaks repair) > HR (homologous recombination) > Other HR factors

[Genes in model organisms]
- Homo sapiens (human): SLX4
- Mus musculus (house mouse): Slx4
- Drosophila melanogaster (fruit fly): mus312
- Rattus norvegicus (rat): Slx4
- Danio rerio (zebrafish): slx4

[Cross-references]
- GO: 0033557

[References]
- Svendsen JM et al. Mammalian BTBD12/SLX4 assembles a Holliday junction resolvase and is required for DNA repair. Cell 138:63-77 (2009) doi:10.1016/j.cell.2009.06.030
